C1x-C1y:*-O1a:C1y+C1y-C1y+C1y
KEGG reaction class RC00613 (atom-type changes at the reaction centre, the different atoms and the matched atoms)

Substrate-product pairs:
* C23269 / C23270
* Ribonucleoside diphosphate / 2'-Deoxyribonucleoside diphosphate
* Deoxynucleoside triphosphate / Ribonucleoside triphosphate
* ADP / dADP
* ent-7alpha-Hydroxykaur-16-en-19-oic acid / 6beta,7beta-Dihydroxykaurenoic acid
* UDP / dUDP
* GDP / dGDP
* dTDP-4-dehydro-beta-L-rhamnose / dTDP-4-oxo-2,6-dideoxy-L-mannose
* GTP / dGTP
* UTP / dUTP
* CTP / dCTP
* ATP / dATP
* Validamycin A / Validamycin B
* Uridine / Deoxyuridine
* Paromomycin II / 5'''-epi-Lividomycin B
* 5-Fluorouridine diphosphate / 5-Fluorodeoxyuridine diphosphate
* Taurochenodeoxycholate / Taurohyocholate
* CDP / dCDP
* Terpendole B / 13-Desoxyterpendole I

Reactions:
* 5alpha,9alpha,10beta-Triacetoxytaxa-4(20),11-dien-13alpha-ol + [Reduced NADPH---hemoprotein reductase] + Oxygen <=> 5alpha,9alpha,10beta-Triacetoxytaxa-4(20),11-dien-2alpha,13alpha-diol + [Oxidized NADPH---hemoprotein reductase] + H2O (R13835)
* 2'-Deoxyribonucleoside diphosphate + Thioredoxin disulfide + H2O <=> Ribonucleoside diphosphate + Thioredoxin (R04294)
* Ribonucleoside triphosphate + Formate <=> Deoxynucleoside triphosphate + CO2 + H2O (R11592)
* Deoxynucleoside triphosphate + Thioredoxin disulfide + H2O <=> Ribonucleoside triphosphate + Thioredoxin (R04315)
* dADP + Thioredoxin disulfide + H2O <=> Thioredoxin + ADP (R02017)
* 2'-Deoxyribonucleoside diphosphate + Tryparedoxin disulfide + H2O <=> Ribonucleoside diphosphate + Tryparedoxin (R08363)
* ent-7alpha-Hydroxykaur-16-en-19-oic acid + [Reduced NADPH---hemoprotein reductase] + Oxygen <=> 6beta,7beta-Dihydroxykaurenoic acid + [Oxidized NADPH---hemoprotein reductase] + H2O (R06296)
* 2'-Deoxyribonucleoside diphosphate + Trypanothione disulfide + H2O <=> Ribonucleoside diphosphate + Trypanothione (R08364)
* dUDP + Thioredoxin disulfide + H2O <=> Thioredoxin + UDP (R02018)
* dGDP + Thioredoxin disulfide + H2O <=> GDP + Thioredoxin (R02019)
* dTDP-4-dehydro-beta-L-rhamnose <=> dTDP-4-oxo-2,6-dideoxy-L-mannose (R06445)
* dGTP + Thioredoxin disulfide + H2O <=> GTP + Thioredoxin (R02020)
* dUTP + Thioredoxin disulfide + H2O <=> UTP + Thioredoxin (R02023)
* dCTP + Thioredoxin disulfide + H2O <=> CTP + Thioredoxin (R02022)
* dATP + Thioredoxin disulfide + H2O <=> ATP + Thioredoxin (R02014)
* Validamycin A + 2-Oxoglutarate + Oxygen <=> Validamycin B + Succinate + CO2 (R11340)
* Deoxyuridine + 2-Oxoglutarate + Oxygen <=> Uridine + Succinate + CO2 (R01879)
* CTP + Formate <=> dCTP + CO2 + H2O (R11636)
* Paromomycin II <=> 5'''-epi-Lividomycin B (R11287)
* 5-Fluorodeoxyuridine diphosphate + Thioredoxin disulfide + H2O <=> 5-Fluorouridine diphosphate + Thioredoxin (R11893)
* Taurochenodeoxycholate + [Reduced NADPH---hemoprotein reductase] + Oxygen <=> Taurohyocholate + [Oxidized NADPH---hemoprotein reductase] + H2O (R07205)
* UTP + Formate <=> dUTP + CO2 + H2O (R11635)
* ATP + Formate <=> dATP + CO2 + H2O (R11634)
* GTP + Formate <=> dGTP + CO2 + H2O (R11633)
* dCDP + Thioredoxin disulfide + H2O <=> Thioredoxin + CDP (R02024)
* Terpendole B <=> 13-Desoxyterpendole I (R10571)

Pathways:
* Purine metabolism (rn00230)
* Pyrimidine metabolism (rn00240)
* Indole diterpene alkaloid biosynthesis (rn00403)
* Neomycin, kanamycin and gentamicin biosynthesis (rn00524)
* Acarbose and validamycin biosynthesis (rn00525)
* Diterpenoid biosynthesis (rn00904)
* Drug metabolism - other enzymes (rn00983)
* Metabolic pathways (rn01100)
* Biosynthesis of secondary metabolites (rn01110)
* Nucleotide metabolism (rn01232)

Orthologs:
* ribonucleotide reductase, class II [EC:1.17.4.2] (K00524)
* ribonucleoside-diphosphate reductase alpha chain [EC:1.17.4.1] (K00525)
* ribonucleoside-diphosphate reductase beta chain [EC:1.17.4.1] (K00526)
* ribonucleoside-triphosphate reductase (thioredoxin) [EC:1.17.4.2] (K00527)
* ent-kaurenoic acid monooxygenase [EC:1.14.14.107] (K04123)
* ribonucleoside-diphosphate reductase subunit M1 [EC:1.17.4.1] (K10807)
* ribonucleoside-diphosphate reductase subunit M2 [EC:1.17.4.1] (K10808)
* oxidoreductase (K20586)
* dehydrogenase (K20587)
* validamycin A dioxygenase [EC:1.14.11.52] (K21036)
* ribonucleoside-triphosphate reductase (formate) [EC:1.1.98.6] (K21636)
